FGF-receptor signalling in the generation of hindbrain neural cell diversity
FGF-receptor signalling controls neural cell diversity in the zebrafish hindbrain by regulating olig2 and sox9. Virginie Esain, et al. Development. 2010 Jan 1;137(1):33-42. PMC2796930, Fig. 7

Model for FGF-receptor signalling in the generation of hindbrain neural cell diversity. FGF-receptor signalling in the hindbrain specifies both SMNs and OLPs by promoting olig2 expression, and gliogenesis, by promoting sox9 expression. In ventral neural progenitors FGF-receptor signalling cooperates with the Shh pathway to control olig2 expression. Olig2 promotes the generation of SMNs by acting in combination with proneural factors, such as Ngn1. Subsequently, FGF-receptor signalling controls gliogenesis by promoting sox9 expression in neural progenitors throughout the DV axis. In Olig2 expressing progenitors, this results in oligogenesis, and in dorsal progenitors, in the genesis of GS-positive astroglia. Other signals including Notch, BMP and cytokine, are likely to participate in the latter.

Text mining of the figure suggests these Homo sapiens genes: SOX9, OLIG2, SHH
